A KEGG ortholog group

## Pathways
Plant-pathogen interaction (map04626)

## Functional classification
KEGG Orthology (KO) > Brite Hierarchies > Protein families: signaling and cellular processes > Ion channels
Ion channels > Voltage-gated cation channels > Cyclic nucleotide-gated channel (CNG)

This ortholog is cyclic nucleotide gated channel, plant.
KEGG ortholog K05391
Symbol: CNGC

## Genes in model organisms
Arabidopsis thaliana (thale cress): CNGC10, CNGC7, CNGC8, CNGC6, CNGC14, CNGC15, CNGC3, CNGC11, CNGC12, CNGC19, CNBT1, CNGC16, CNGC13, CNGC17, CNGC9, CNGC18, DND1, CNGC1, CNGC4, CNGC5
Oryza sativa japonica (Japanese rice): 4328912, 4330041, 4330882, 4333569, 4334172, 4337181, 4339240, 4340443, 4341189, 4351579, 9270461, 9271041

## Cross-references
GO: 0005221
TC: 1.A.1.5

## References
Clough SJ et al. The Arabidopsis dnd1 "defense, no death" gene encodes a mutated cyclic nucleotide-gated ion channel. Proc Natl Acad Sci U S A 97:9323-8 (2000) doi:10.1073/pnas.150005697
